Curated chemical-gene interactions, Comparative Toxicogenomics Database
Organism: organism not stated

Interactions in context:
- the compound analog binds to and affects the activity of [CHRNA4 protein binds to CHRNB2 protein] (PMID 20038125)
- the compound analog inhibits the reaction [Nicotine binds to [CHRNA4 protein binds to CHRNB2 protein]] (PMID 11708903)
- the compound binds to and results in increased activity of [CHRNA4 protein binds to CHRNB2 protein] (PMID 20038125)
- the compound inhibits the reaction [Nicotine binds to [CHRNA4 protein binds to CHRNB2 protein]] (PMID 11708903)
- the compound results in increased activity of [CHRNA4 protein binds to CHRNB2 protein] (PMID 11708903)

Compound: epibatidine (MeSH C082748)
